Type: phenotype
Organism: Homo sapiens

Curated causal relations that act on it:
- MFN1 (Mitofusin-1) up-regulates [this phenotype] (indirect).
  Evidence (PMID 25486875; Homo sapiens): OPA1, MFN1 and MFN2 are essential mediators of the sequential fusion of the outer and inner membranes of adjacent mitochondria
- MFN2 (Mitofusin-2) up-regulates [this phenotype] (indirect).
  Evidence (PMID 25486875; Homo sapiens): OPA1, MFN1 and MFN2 are essential mediators of the sequential fusion of the outer and inner membranes of adjacent mitochondria
- OPA1 (Dynamin-like GTPase OPA1, mitochondrial) up-regulates [this phenotype] (indirect).
  Evidence (PMID 25486875; Homo sapiens): OPA1, MFN1 and MFN2 are essential mediators of the sequential fusion of the outer and inner membranes of adjacent mitochondria

Regulated entity: Mitochondrial_fusion
Identifier: SIGNOR-PH218